EC 4.1.3.3: N-acetylneuraminate lyase (BRENDA) (part 1 of 6)
Reaction: aceneuramate = N-acetyl-D-mannosamine + pyruvate
Class: Lyases > Carbon-carbon lyases > Oxo-acid-lyases
Synonyms: Lyase, acetylneuraminate, Sialic aldolase, Sialic acid aldolase, Sialate lyase, N-Acetylneuraminic aldolase, Neuraminic aldolase, N-Acetylneuraminate aldolase, Neuraminic acid aldolase, N-Acetylneuraminic acid aldolase, Neuraminate aldolase, N-Acetylneuraminic lyase, Acetylneuraminate pyruvate-lyase, N-Acetylneuraminic acid lyase, N-Acetylneuraminate pyruvate-lyase, N-Acetylneuraminate lyase, NeuAc aldolase, NANA lyase, NALase, NPL, N-acetylneuraminate pyruvate lyase, NAL, sialate aldolase, sialate-pyruvate lyase, Neu5Ac aldolase, Neu5Ac lyase, N-acetyl-d-neuraminic acid aldolase, N-acetyl-D-neuraminic acid lyase, NeuAc lyase, NanA, PmNanA, EcNanA, class I NAL
BRENDA pathways: metabolism of amino sugars and derivatives
MetaCyc pathways: N-acetylneuraminate and N-acetylmannosamine degradation I; N-acetylneuraminate and N-acetylmannosamine degradation II
KEGG pathways: Amino sugar and nucleotide sugar metabolism

Protein:
- Escherichia coli, Clostridium perfringens, Pasteurella sp., Bos taurus, Sus scrofa, Haemophilus influenzae, Corynebacterium belfanti, Corynebacterium diphtheriae, Corynebacterium pseudotuberculosis, Corynebacterium ulcerans, Rattus norvegicus, Homo sapiens, Escherichia coli K1, Escherichia coli TG1, Lactiplantibacillus plantarum, Lactiplantibacillus plantarum WFCS1, Staphylococcus hominis, Mus musculus, Mus musculus B6/129S5-NplGt(IRESBetageo)332Lex/Mmucd, Corynebacterium glutamicum, Corynebacterium glutamicum ATCC 13032, Latilactobacillus sakei, Latilactobacillus sakei 23K [Uchida 1984, Nees 1976, DeVries 1972, Barnett 1971, Mueller 1995, Sirbasku 1970, Barnett 1974, Schauer 1996, Gross 1988, Aisaka 1987, Ohta 1986, Lilley 1998, Arden 1972, Deijl 1983, Schauer 1971, Kolisis 1980, Comb 1960, Yamamoto 1997, Aisaka 1991, Izard 1994, Maru 1998, Mahmoudian 1997a, Lilley 1992, Schauer 1999, Kok 2001]
- further papers [Kruger 2001, Sommer 1999, Barbosa 2000, Smith 1999, Mahmoudian 1997b, Woodhall 2005, Hsu 2005, Williams 2005, Lins 2004, Lee 2007, Huang 2007, Wang 2006, Yu 2006, Paccalet 2007, Hu 2010, Zhang 2010, Sanchez-Carron 2011, Gao 2011, Garcia-Garcia 2011, Campeotto 2010, Daniels 2014, Sun 2013, Zhou 2013, Xiao 2013, Wang 2017]
- further papers [Garcia-Garcia 2014]
- BL21(DE3); Escherichia coli [Lee 2004]
- colominic acid producing strain; Escherichia coli [Ferrero 1996]
- A0A2P1G7E2; Mycoplasma sp. [Wang 2018]
- Cgl2646 (Q8NMD2); Corynebacterium glutamicum, Corynebacterium glutamicum ATCC 13032 [Ji 2015]
- FC31_GL000711 (C8P490); Limosilactobacillus antri, Limosilactobacillus antri DSMZ 16041 [Garcia-Garcia 2014]
- nanA (B9DIJ2); Staphylococcus carnosus, Staphylococcus carnosus TM300 [Garcia Garcia 2012]
- nanA (P0A6L4); Escherichia coli, Escherichia coli K-12, Escherichia coli W3110 / ATCC 27325 [Wada 2003, Joerger 2003, Li 2008, Campeotto 2009, Devenish 2009]
- nanA (Q2G160); Staphylococcus aureus, Staphylococcus aureus NCTC 8325 [North 2016]
- nanA (Q2G160) (gene nanA); Staphylococcus aureus, Staphylococcus aureus NCTC 8325 [Timms 2013]
- nanA (Q6GK01) (subspecies aureus, methicillin-resistant, gene nanA); Staphylococcus aureus, Staphylococcus aureus MRSA252 [North 2013]
- nanA (Q9CKB0); Pasteurella multocida [Huynh 2013]
- nanA (Q9CKB0) (the sequence of the cloned gene differs on six bases, T228C, T303C, C624T, G777A, C786T and C832T); Pasteurella multocida [Li 2008]
- NPL (Q9BEC7); Sus scrofa [Hu 2010]
- NPL (Q9BXD5); Homo sapiens [Wu 2005, Chu 2009]

Reaction and mechanism:
- aceneuramate = N-acetyl-D-mannosamine + pyruvate (mechanism); Clostridium perfringens, Sus scrofa, Haemophilus influenzae [Nees 1976, Schauer 1999, Kruger 2001, Barbosa 2000, Smith 1999]
- aceneuramate = N-acetyl-D-mannosamine + pyruvate (the enzyme catalyzes a Bi-Uni ordered condensation reaction in which pyruvate binds first to the enzyme to form a catalytically important Schiff base. Tyr137 acts as the proton donor to the aldehyde oxygen of ManNAc during the reaction, the activation barrier is dominated by carbon-carbon bond formation, and proton transfer from Tyr137 is required to obtain a stable Neu5Ac-Lys165 Schiff base complex. A triad of residues, Tyr137, Ser47, and Tyr110 from a neighboring subunit, are required to correctly position Tyr137 for its function); Haemophilus influenzae [Daniels 2014]

Natural substrates and products:
- N-acetyl-D-mannosamine + pyruvate <=> N-acetylneuraminate (reversible aldol condensation of pyruvate and N-acetyl-D-mannosamine); Staphylococcus carnosus, Staphylococcus carnosus TM300 [Garcia Garcia 2012]
- N-acetyl-D-mannosamine + pyruvate <=> N-acetylneuraminate (the enzyme catalyzes the retro-aldol cleavage of N-acetylneuraminic acid to form N-acetyl-D-mannosamine and pyruvate); Staphylococcus aureus, Staphylococcus aureus MRSA252 [North 2013]
- N-acetyl-D-neuraminic acid <=> N-acetyl-D-mannosamine + pyruvate; Sus scrofa, Escherichia coli [Hu 2010, Zhang 2010]
- N-Acetylmannosamine + pyruvate -> ?; Escherichia coli [Comb 1960]
- N-Acetylmannosamine + pyruvate -> ? (N-acetylneuraminic acid is intermediate for colomic acid biosynthesis); Escherichia coli [Ferrero 1996]
- N-acetylneuraminate -> N-acetyl-D-mannosamine + pyruvate; Homo sapiens, Staphylococcus aureus, Staphylococcus aureus NCTC 8325 [Chu 2009, North 2016]
- N-acetylneuraminate <=> N-acetyl-D-mannosamine + pyruvate; Pasteurella multocida, Escherichia coli K-12, Haemophilus influenzae, Staphylococcus aureus, Staphylococcus aureus NCTC 8325, Staphylococcus carnosus, Staphylococcus carnosus TM300, Corynebacterium glutamicum, Corynebacterium glutamicum ATCC 13032, Mycoplasma sp. [Li 2008, Daniels 2014, Timms 2013, Garcia Garcia 2012, Wang 2017, Wang 2018, Ji 2015]
- N-acetylneuraminate <=> N-acetyl-D-mannosamine + pyruvate (100% activity); Latilactobacillus sakei, Limosilactobacillus antri, Latilactobacillus sakei 23K, Limosilactobacillus antri DSMZ 16041 [Garcia-Garcia 2014]
- N-Acetylneuraminic acid -> ? (N-acetylneuraminate lyase plays important role in regulation of N-acetylneuraminic acid metabolism); Escherichia coli [Izard 1994]
- N-Acetylneuraminic acid -> ? (metabolized by pathogens parasitizing on mucous membranes); Pasteurella sp., Corynebacterium diphtheriae, Corynebacterium belfanti, Corynebacterium ulcerans, Corynebacterium pseudotuberculosis [Mueller 1995, Arden 1972]
- N-Acetylneuraminic acid <=> N-Acetyl-D-mannosamine + pyruvate (regulation of sialic acid metabolism); Homo sapiens [Barbosa 2000]

Substrates and products:
- One point mutation (L142R) is sufficient to create an enzyme that can complement a bacterial auxotroph lacking the gene for dihydrodipicolinate synthase, EC 4.2.1.52. The mutant enzyme catalyzes the reaction: L-aspartate 4-semialdehyde + pyruvate = dihydrodipicolinate + 2 H2O; Escherichia coli [Joerger 2003]
- condensation: N-acetylglucosamine, N-acetylgalactosamine, glucosamine and galactosamine cannot replace N-acetylmannosamine. Phosphoenolpyruvate, lactate, beta-hydroxypyruvate and other pyruvate derivatives cannot replace pyruvate; Escherichia coli [Uchida 1984]
- configuration of substrate and products; Clostridium perfringens [Deijl 1983]
- no substrates are 3-azido-3-deoxy, 3-amino-3-deoxy and 3-N-tert-butylcarbonyl-3-deoxy derivatives of 2-acetamido-2-deoxy-alpha,beta-D-mannose; Escherichia coli [Kok 2001]
- not: N-acetyl-4-O-acetylneuraminic acid and 2-deoxy-2,3-didehydro-N-acetylneuraminic acid; Sus scrofa [Schauer 1996]
- structural characteristics of substrates; Clostridium perfringens [Barnett 1974]
- (2R,3R,4R)-6-[(aminooxy)carbonyl]-3,4,6-trihydroxy-N-propyltetrahydro-2H-pyran-2-carboxamide -> ?; Haemophilus influenzae [Woodhall 2005]
- (2S,4S,5R,6R)-5-(acetylamino)-6-[(dipropylamino)carbonyl]-2,4-dihydroxytetrahydro-pyran-2-carboxylic acid -> ?; Escherichia coli [Williams 2005]
- (5R,6R)-7-(dipropylamino)-4,5,6-trihydroxy-2,7-dioxoheptanoic acid <=> pyruvate + (2R,3S)-2,3-dihydroxy-4-oxo-N,N-dipropylbutanamide; Escherichia coli [Campeotto 2010]
- 2-deoxy-2-[[(alpha-D-galactopyranosyloxy)acetyl]amino]-D-mannopyranose + pyruvate -> 3,5-dideoxy-5-[[(alpha-D-galactopyranosyloxy)acetyl]amino]-D-glycero-beta-D-galacto-non-2-ulopyranosonic acid (product: 36% yield); Escherichia coli [Huang 2007]
- 2-deoxy-2-[[(beta-D-galactopyranosyloxy)acetyl]amino]-D-mannopyranose + pyruvate -> 3,5-dideoxy-5-[[(beta-D-galactopyranosyloxy)acetyl]amino]-D-glycero-beta-D-galacto-non-2-ulopyranosonic acid (product: 34% yield); Escherichia coli [Huang 2007]
- 2-deoxy-D-glucose + pyruvate <=> ? (1.2% activity compared to N-acetylneuraminate); Limosilactobacillus antri, Limosilactobacillus antri DSMZ 16041 [Garcia-Garcia 2014]
- 2-deoxy-D-glucose + pyruvate <=> ? (33% activity compared to N-acetylneuraminate); Latilactobacillus sakei, Latilactobacillus sakei 23K [Garcia-Garcia 2014]
- 3-bromo-3-deoxy-D-mannose + pyruvate -> ? (wild-type enzyme: 5% of the activity with N-acetyl-D-mannosamine, mutant enzyme Y98H/F115L/V251I: 5% of the activity with N-acetyl-D-mannosamine, mutant enzyme Y98H/F115L/V251I/V265I: 10% of the activity with N-acetyl-D-mannosamine, mutant enzyme Y98H/F115L/N153Y/V251I/V265I/Y281C: 10% of the activity with N-acetyl-D-mannosamine, mutant enzyme E60A/Y98H/F115L/N153Y/D150G/V251I/V265I/Y281C/N153Y: 10% of the activity with N-acetyl-D-mannosamine); Escherichia coli [Hsu 2005]
- 3-deoxy-manno-oct-ulosonic acid -> arabinose + pyruvate; Homo sapiens [Chu 2009]
- 4-O-alpha-D-galactopyranosyl-D-mannopyranose + pyruvate -> 3-deoxy-7-O-alpha-D-galactopyranosyl-D-glycero-beta-D-galacto-non-2-ulopyranosonic acid (product: 5% yield); Escherichia coli [Huang 2007]
- 4-O-beta-D-galactopyranosyl-D-mannopyranose + pyruvate -> 3-deoxy-7-O-beta-D-galactopyranosyl-D-glycero-beta-D-galacto-non-2-ulopyranosonic acid (product: 38% yield); Escherichia coli [Huang 2007]
- 4-O-beta-D-glucopyranosyl-D-mannopyranose + pyruvate -> 3-deoxy-7-O-beta-D-glucopyranosyl-D-glycero-beta-D-galacto-non-2-ulopyranosonic acid (product: 35% yield); Escherichia coli [Huang 2007]
- 5-N-acetyl-4-O-acetylneuraminic acid -> ? (22% the activity with N-acetylneuraminic acid); Clostridium perfringens [Schauer 1999]
- 5-N-acetyl-9-O-acetylneuraminic acid -> ? (32.45% the activity with N-acetylneuraminic acid); Sus scrofa [Schauer 1999]
- 5-N-acetyl-9-O-acetylneuraminic acid -> ? (45% the activity with N-acetylneuraminic acid); Sus scrofa [Sommer 1999]
- 5-N-acetyl-9-O-acetylneuraminic acid -> ? (54% the activity with N-acetylneuraminic acid); Clostridium perfringens [Kruger 2001]
- 5-O-alpha-D-galactopyranosyl-alpha-D-mannofuranose + pyruvate -> 3-deoxy-8-O-alpha-D-galactopyranosyl-D-glycero-beta-D-galacto-non-2-ulopyranosonic acid (product: 62% yield); Escherichia coli [Huang 2007]
- 5-O-beta-D-galactopyranosyl-alpha-D-mannofuranose + pyruvate -> 3-deoxy-8-O-beta-D-galactopyranosyl-D-glycero-beta-D-galacto-non-2-ulopyranosonic acid (product: 85% yield); Escherichia coli [Huang 2007]
- 5-O-methyl-N-acetyl-D-mannosamine + pyruvate -> 8-O-methyl-N-acetylneuraminate; Pasteurella multocida [Li 2008]
- 6-O-alpha-D-galactopyranosyl-D-mannopyranose + pyruvate -> 3-deoxy-9-O-alpha-D-galactopyranosyl-D-glycero-beta-D-galacto-non-2-ulopyranosonic acid (product: 81% yield); Escherichia coli [Huang 2007]
- 6-O-alpha-D-glucopyranosyl-D-mannopyranose + pyruvate -> 3-deoxy-9-O-alpha-D-glucopyranosyl-D-glycero-beta-D-galacto-non-2-ulopyranosonic acid (product: 65% yield); Escherichia coli [Huang 2007]
- 6-O-alpha-D-mannopyranosyl-D-mannopyranose + pyruvate -> 3-deoxy-9-O-alpha-D-mannopyranosyl-D-glycero-beta-D-galacto-non-2-ulopyranosonic acid (product: 78% yield); Escherichia coli [Huang 2007]
- 6-O-beta-D-glucopyranosyl-D-mannopyranose + pyruvate -> 3-deoxy-9-O-beta-D-glucopyranosyl-D-glycero-beta-D-galacto-non-2-ulopyranosonic acid (product: 83% yield); Escherichia coli [Huang 2007]
- D-3-deoxy-manno-2-octulosonic acid <=> D-arabinose + pyruvate; Escherichia coli [Hsu 2005]
- D-arabinose + pyruvate <=> 3-deoxy-D-manno-2-octulosonic acid (1.0% activity compared to N-acetylneuraminate); Latilactobacillus sakei [Garcia-Garcia 2014]
- D-arabinose + pyruvate <=> 3-deoxy-D-manno-2-octulosonic acid (1.5% activity compared to N-acetylneuraminate); Limosilactobacillus antri [Garcia-Garcia 2014]
- D-arabinose + pyruvate <=> D-3-deoxy-manno-2-octulosonic acid (wild-type enzyme: 20% of the activity with N-acetyl-D-mannosamine, mutant enzyme Y98H/F115L/V251I: 40% of the activity with N-acetyl-D-mannosamine, mutant enzyme Y98H/F115L/V251I/V265I: 65% of the activity with N-acetyl-D-mannosamine, mutant enzyme Y98H/F115L/N153Y/V251I/V265I/Y281C: 40% of the activity with N-acetyl-D-mannosamine, mutant enzyme E60A/Y98H/F115L/N153Y/D150G/V251I/V265I/Y281C/N153Y: 85% of the activity with N-acetyl-D-mannosamine); Escherichia coli [Hsu 2005]
- D-glucose + pyruvate -> ? (wild-type enzyme: 40% of the activity with N-acetyl-D-mannosamine, mutant enzyme Y98H/F115L/V251I: 40% of the activity with N-acetyl-D-mannosamine, mutant enzyme Y98H/F115L/V251I/V265I: 20% of the activity with N-acetyl-D-mannosamine, mutant enzyme Y98H/F115L/N153Y/V251I/V265I/Y281C: 25% of the activity with N-acetyl-D-mannosamine, mutant enzyme E60A/Y98H/F115L/N153Y/D150G/V251I/V265I/Y281C/N153Y: 20% of the activity with N-acetyl-D-mannosamine); Escherichia coli [Hsu 2005]
- D-gulose + pyruvate -> ? (wild-type enzyme: 10% of the activity with N-acetyl-D-mannosamine, mutant enzyme Y98H/F115L/V251I/V265I: 110% of the activity with N-acetyl-D-mannosamine, mutant enzyme Y98H/F115L/N153Y/V251I/V265I/Y281C: 90% of the activity with N-acetyl-D-mannosamine, mutant enzyme E60A/Y98H/F115L/N153Y/D150G/V251I/V265I/Y281C/N153Y: 70% of the activity with N-acetyl-D-mannosamine); Escherichia coli [Hsu 2005]
- D-mannosamine + pyruvate -> ? (wild-type enzyme: 80% of the activity with N-acetyl-D-mannosamine, mutant enzyme Y98H/F115L/V251I: 90% of the activity with N-acetyl-D-mannosamine, mutant enzyme Y98H/F115L/V251I/V265I: 165% of the activity with N-acetyl-D-mannosamine, mutant enzyme Y98H/F115L/N153Y/V251I/V265I/Y281C: 190% of the activity with N-acetyl-D-mannosamine, mutant enzyme E60A/Y98H/F115L/N153Y/D150G/V251I/V265I/Y281C/N153Y: 170% of the activity with N-acetyl-D-mannosamine); Escherichia coli [Hsu 2005]
- D-mannose + pyruvate -> ? (wild-type enzyme: 30% of the activity with N-acetyl-D-mannosamine, mutant enzyme Y98H/F115L/V251I: 15% of the activity with N-acetyl-D-mannosamine, mutant enzyme Y98H/F115L/V251I/V265I: 70% of the activity with N-acetyl-D-mannosamine, mutant enzyme Y98H/F115L/N153Y/V251I/V265I/Y281C: 80% of the activity with N-acetyl-D-mannosamine, mutant enzyme E60A/Y98H/F115L/N153Y/D150G/V251I/V265I/Y281C/N153Y: 75% of the activity with N-acetyl-D-mannosamine); Escherichia coli [Hsu 2005]
- D-mannose + pyruvate <=> ? (10% activity compared to N-acetylneuraminate); Limosilactobacillus antri, Limosilactobacillus antri DSMZ 16041 [Garcia-Garcia 2014]
- D-mannose + pyruvate <=> ? (95% activity compared to N-acetylneuraminate); Latilactobacillus sakei, Latilactobacillus sakei 23K [Garcia-Garcia 2014]
- D-mannose + pyruvic acid -> 2-keto-3-deoxy-D-glycero-D-galacto-nonopyranulosonic acid; Escherichia coli [Wang 2006]
- D-talose + pyruvate -> ? (wild-type enzyme: 60% of the activity with N-acetyl-D-mannosamine, mutant enzyme Y98H/F115L/V251I: 50% of the activity with N-acetyl-D-mannosamine, mutant enzyme Y98H/F115L/V251I/V265I: 105% of the activity with N-acetyl-D-mannosamine, mutant enzyme Y98H/F115L/N153Y/V251I/V265I/Y281C: 80% of the activity with N-acetyl-D-mannosamine, mutant enzyme E60A/Y98H/F115L/N153Y/D150G/V251I/V265I/Y281C/N153Y: 70% of the activity with N-acetyl-D-mannosamine); Escherichia coli [Hsu 2005]
- D-xylose + pyruvate -> ? (wild-type enzyme: 45% of the activity with N-acetyl-D-mannosamine, mutant enzyme Y98H/F115L/V251I: 40% of the activity with N-acetyl-D-mannosamine, mutant enzyme Y98H/F115L/V251I/V265I: 55% of the activity with N-acetyl-D-mannosamine, mutant enzyme Y98H/F115L/N153Y/V251I/V265I/Y281C: 25% of the activity with N-acetyl-D-mannosamine, mutant enzyme E60A/Y98H/F115L/N153Y/D150G/V251I/V265I/Y281C/N153Y: 25% of the activity with N-acetyl-D-mannosamine); Escherichia coli [Hsu 2005]
- D-xylose + pyruvate <=> ? (0.6% activity compared to N-acetylneuraminate); Limosilactobacillus antri, Limosilactobacillus antri DSMZ 16041 [Garcia-Garcia 2014]
- D-xylose + pyruvate <=> ? (2.4% activity compared to N-acetylneuraminate); Latilactobacillus sakei, Latilactobacillus sakei 23K [Garcia-Garcia 2014]
- L-3-deoxy-manno-2-octulosonic acid <=> L-arabinose + pyruvate; Escherichia coli [Hsu 2005]
- L-arabinose + ? -> 3-deoxy-L-manno-oct-2-ulosonic acid; Escherichia coli [Wada 2003]
- L-arabinose + pyruvate <=> L-3-deoxy-manno-2-octulosonic acid (wild-type enzyme: 10% of the activity with N-acetyl-D-mannosamine, mutant enzyme Y98H/F115L/V251I: 35% of the activity with N-acetyl-D-mannosamine, mutant enzyme Y98H/F115L/V251I/V265I: 70% of the activity with N-acetyl-D-mannosamine, mutant enzyme Y98H/F115L/N153Y/V251I/V265I/Y281C: 40% of the activity with N-acetyl-D-mannosamine, mutant enzyme E60A/Y98H/F115L/N153Y/D150G/V251I/V265I/Y281C/N153Y: 80% of the activity with N-acetyl-D-mannosamine); Escherichia coli [Hsu 2005]
- L-gulose + pyruvate -> ? (wild-type enzyme: 70% of the activity with N-acetyl-D-mannosamine, mutant enzyme Y98H/F115L/V251I: 35% of the activity with N-acetyl-D-mannosamine, mutant enzyme Y98H/F115L/V251I/V265I: 15% of the activity with N-acetyl-D-mannosamine, mutant enzyme Y98H/F115L/N153Y/V251I/V265I/Y281C: 15% of the activity with N-acetyl-D-mannosamine, mutant enzyme E60A/Y98H/F115L/N153Y/D150G/V251I/V265I/Y281C/N153Y: 15% of the activity with N-acetyl-D-mannosamine); Escherichia coli [Hsu 2005]
- L-gulose + pyruvate <=> ? (0.7% activity compared to N-acetylneuraminate); Limosilactobacillus antri, Limosilactobacillus antri DSMZ 16041 [Garcia-Garcia 2014]
- L-gulose + pyruvate <=> ? (3.6% activity compared to N-acetylneuraminate); Latilactobacillus sakei, Latilactobacillus sakei 23K [Garcia-Garcia 2014]
- L-mannose + pyruvate -> ? (wild-type enzyme: 80% of the activity with N-acetyl-D-mannosamine, mutant enzyme Y98H/F115L/V251I: 110% of the activity with N-acetyl-D-mannosamine, mutant enzyme Y98H/F115L/V251I/V265I: 95% of the activity with N-acetyl-D-mannosamine, mutant enzyme Y98H/F115L/N153Y/V251I/V265I/Y281C: 95% of the activity with N-acetyl-D-mannosamine, mutant enzyme E60A/Y98H/F115L/N153Y/D150G/V251I/V265I/Y281C/N153Y: 95% of the activity with N-acetyl-D-mannosamine); Escherichia coli [Hsu 2005]
- Methoxyneuraminic acid -> ?; Clostridium perfringens [Schauer 1971]
- N,O-Diacetylneuramininic acid -> ?; Clostridium perfringens [Schauer 1971]
- N-Acetyl-4-O-acetylneuraminic acid -> ?; Clostridium perfringens [Schauer 1971]
- N-Acetyl-7-O-acetylneuraminic acid -> ?; Clostridium perfringens [Schauer 1971]
- N-Acetyl-8-O-acetylneuraminic acid -> ?; Clostridium perfringens [Schauer 1971]
- N-Acetyl-9-O-acetylneuraminic acid -> ?; Sus scrofa [Schauer 1996]
- N-acetyl-D-mannosamine + pyruvate <=> N-acetyl-D-neuraminic acid; Escherichia coli [Hsu 2005, Gao 2011]
- N-acetyl-D-mannosamine + pyruvate <=> N-acetylneuraminate; Mycoplasma sp., Corynebacterium glutamicum, Corynebacterium glutamicum ATCC 13032 [Wang 2018, Ji 2015]
- N-Acetyl-D-mannosamine + pyruvate <=> N-Acetylneuraminic acid; Escherichia coli, Clostridium perfringens, Bos taurus, Rattus norvegicus [Uchida 1984, Nees 1976, DeVries 1972, Sirbasku 1970, Deijl 1983, Comb 1960, Izard 1994, Ferrero 1996]
- N-acetyl-D-mannosamine + pyruvic acid -> N-acetyl-D-neuraminic acid; Escherichia coli [Mahmoudian 1997b]
- N-acetyl-D-neuraminic acid -> N-acetyl-D-mannosamine + pyruvate; Escherichia coli [Williams 2005]
- N-acetyl-D-neuraminic acid <=> N-acetyl-D-mannosamine + pyruvate; Escherichia coli [Hsu 2005]
- N-acetyl-D-neuraminic acid <=> N-acetyl-D-mannosamine + pyruvate (in presence of excess pyruvate the equilibrium may be driven in the direction of aldol product formation); Clostridium perfringens [Lins 2004]
- N-acetyl-D-neuraminic acid <=> pyruvate + N-acetyl-D-mannosamine; Lactiplantibacillus plantarum, Lactiplantibacillus plantarum WFCS1 [Garcia-Garcia 2011]
- N-acetyl-L-mannosamine + pyruvate <=> N-acetyl-L-neuraminic acid (wild-type enzyme: 0.2% of the activity with N-acetyl-D-mannosamine, mutant enzyme Y98H/F115L/V251I: 0.5% of the activity with N-acetyl-D-mannosamine, mutant enzyme Y98H/F115L/V251I/V265I: 1% of the activity with N-acetyl-D-mannosamine, mutant enzyme Y98H/F115L/N153Y/V251I/V265I/Y281C: 2% of the activity with N-acetyl-D-mannosamine, mutant enzyme E60A/Y98H/F115L/N153Y/D150G/V251I/V265I/Y281C/N153Y: 2% of the activity with N-acetyl-D-mannosamine); Escherichia coli [Hsu 2005]
- N-acetyl-L-neuraminic acid <=> N-acetyl-L-mannosamine + pyruvate; Escherichia coli [Hsu 2005]
- N-acetyl-neuraminic acid <=> N-acetyl-D-mannosamine + pyruvate; Escherichia coli, Escherichia coli K1 [Lee 2007, Huang 2007, Wang 2006, Yu 2006, Paccalet 2007]
- N-acetylmannosamine + pyruvate <=> N-acetylneuraminic acid; Escherichia coli [Campeotto 2010]
- N-acetylneuraminate <=> N-acetyl-D-mannosamine + pyruvate; Escherichia coli, Escherichia coli TG1, Escherichia coli W3110 / ATCC 27325, Staphylococcus aureus, Staphylococcus aureus MRSA252, Staphylococcus hominis [Campeotto 2009, Hu 2010, Devenish 2009, North 2013, Zhou 2013]

References:
[Uchida 1984] Uchida, Y.; Tsukada, Y.; Sugimori, T. Purification and properties of N-acetylneuraminate lyase from Escherichia coli (1984), J. Biochem., 96, 507-522.
[Nees 1976] Nees, S.; Schauer, R.; Mayer, F. Purification and characterization of N-acetylneuraminate lyase from Clostridium perfringens (1976), Hoppe-Seyler's Z. Physiol. Chem., 357, 839-853.
[DeVries 1972] DeVries, G.H.; Binkley, S.B. N-acetylneuraminic acid aldolase of Clostridium perfringens: purification, properties and mechanism of action (1972), Arch. Biochem. Biophys., 151, 234-242.
[Barnett 1971] Barnett, J.E.G.; Corina, D.L.; Rasool, G. Studies on N-acetylneuraminic acid aldolase (1971), Biochem. J., 125, 275-285.
[Mueller 1995] Mueller, H.E.; Mannheim, W. Occurence of sialidase and N-acetylneuraminate lyase in Pasteurella species (1995), Zentralbl. Bakteriol., 283, 105-114.
[Sirbasku 1970] Sirbasku, D.A.; Binkley, S.B. Purification and properties of N-acetylneuraminate lyase from beef kidney cortex (1970), Biochim. Biophys. Acta, 198, 479-482.
[Barnett 1974] Barnett, J.E.; Kolisis, F. The reaction of N-acetylneuraminate lyase with chloropyruvate (1974), Biochem. J., 143, 487-490.
[Schauer 1996] Schauer, R.; Wember, M. Isolation and characterization of sialate lyase from pig kidney (1996), Biol. Chem. Hoppe-Seyler, 377, 293-299.
[Gross 1988] Gross, H.J.; Brossmer, R. Inhibition of N-acetylneuraminate lyase by N-acetyl-4-oxo-D-neuraminic acid (1988), FEBS Lett., 232, 145-147.
[Aisaka 1987] Aisaka, K.; Tamura, S.; Arai, Y.; Uwajima, T. Hyperproduction of N-acetylneuraminate lyase by the gene-cloned strain of Escherichia coli (1987), Biotechnol. Lett., 9, 633-637.
[Ohta 1986] Ohta, Y.; Shimosaka, M.; Murata, K.; Tsukada, Y.; Kimura, A. Molecular cloning of the N-acetylneuraminate lyase gene in Escherichia coli K-12 (1986), Appl. Microbiol. Biotechnol., 24, 386-391.
[Lilley 1998] Lilley, G.G.; Barbosa, J.A.R.G.; Pearce, L.A. Expression in Escherichia coli of the putative N-acetylneuraminate lyase gene (nanA) from Haemophilus influenzae: overproduction, purification, and crystallization (1998), Protein Expr. Purif., 12, 295-304.
[Arden 1972] Arden, S.B.; Chang, W.H.; Barksdale, L. Distribution of neuraminidase and n-acetylneuraminate lyase activities among corynebacteria, mycobacteria, and nocardias (1972), J. Bacteriol., 112, 1206-1212.
[Deijl 1983] Deijl, C.M.; Vliegenthart, J.F.G. Configuration of substrate and products of N-acetylneuraminate pyruvate-lyase from Clostridium perfringens (1983), Biochem. Biophys. Res. Commun., 111, 668-674.
[Schauer 1971] Schauer, R.; Wember, M.; Wirtz-Peitz, F.; Ferreira Do Amaral, C. Studies on the substrate specificity of acylneuraminate pyruvate-lyase (1971), Hoppe-Seyler's Z. Physiol. Chem., 352, 1073-1080.
[Kolisis 1980] Kolisis, F.N.; Sotiroudis, T.G.; Evangelopoulos, A.E. The protection role of pyruvate against heat inactivation of N-acetylneuraminate lyase (1980), FEBS Lett., 121, 280-282.
[Comb 1960] Comb, D.G.; Roseman, S. The sialic acids. I. Structure and enzymatic synthesis of N-acetylneuraminic acid (1960), J. Biol. Chem., 235, 2529-2537.
[Yamamoto 1997] Yamamoto, K.; Kawakami, B.; Kawamura, Y.; Kawai, K. Serratia liquefaciens as a new host superior for overproduction and purification using the N-acetylneuraminate lyase gene of Escherichia coli (1997), Anal. Biochem., 246, 171-175.
[Aisaka 1991] Aisaka, K.; Igarashi, A.; Yamaguchi, K.; Uwajima, T. Purification, crystallization and characterization of N-acetylneuraminate lyase from Escherichia coli (1991), Biochem. J., 276, 541-546.
[Izard 1994] Izard, T.; Lawrence, M.C.; Malby, R.L.; Lilley, G.G.; Colman, P.M. The three-dimensional structure of N-acetylneuraminate lyase from Escherichia coli (1994), Structure, 2, 361-369.
[Maru 1998] Maru, I.; Ohnishi, J.; Ohta, Y.; Tsukada, Y. Simple and large-scale production of N-acetylneuraminic acid from N-acetyl-D-glucosamine and pyruvate using N-acyl-D-glucosamine 2-epimerase and N-acetylneuraminate lyase (1998), Carbohydr. Res., 306, 575-578.
[Mahmoudian 1997a] Mahmoudian, M.; Noble, D.; Drake, C.S.; Middleton, R.F.; Montgomery, D.S.; Piercey, J.E.; Ralakhan, D.; Todd, M.; Dawson, M.J. An efficient process for production of N-acetylneuraminic acid using N-acetylneuraminic acid aldolase (1997), Enzyme Microb. Technol., 20, 393-400.
[Lilley 1992] Lilley, G.G.; Von Itzstein, M.; Ivancic, N. High-level production and purification of Escherichia coli N-acetylneuraminic acid aldolase (EC 4.1.3.3) (1992), Protein Expr. Purif., 3, 434-440.
[Ferrero 1996] Ferrero, M.A.; Reglero, A.; Fernandez-Lopez, M.; Ordas,.; Rodriguez-Aparicio, L.B. N-acetyl-D-neuraminic acid lyase generates the sialic acid for colominic acid biosynthesis in Escherichia coli K1 (1996), Biochem. J., 317, 157-165.
[Wada 2003] Wada, M.; Hsu, C.C.; Franke, D.; Mitchell, M.; Heine, A.; Wilson, I.; Wong, C.H. Directed evolution of N-acetylneuraminic acid aldolase to catalyze enantiomeric aldol reactions (2003), Bioorg. Med. Chem., 11, 2091-2098.
[Schauer 1999] Schauer, R.; Sommer, U.; Kruger, D.; van Unen, H.; Traving, C. The terminal enzymes of sialic acid metabolism: acylneuraminate pyruvate-lyases (1999), Biosci. Rep., 19, 373-383.
[Kok 2001] Kok, G.B.; Campbell, M.; Mackey, B.L.; von Itzstein, M. Synthesis of C-3 nitrogen-containing derivatives of N-acetyl-alpha,beta-D-mannosamine as substrates for N-acetylneuraminic acid aldolase (2001), Carbohydr. Res., 332, 133-139.
[Kruger 2001] Kruger, D.; Schauer, R.; Traving, C. Characterization and mutagenesis of the recombinant N-acetylneuraminate lyase from Clostridium perfringens: insights into the reaction mechanism (2001), Eur. J. Biochem., 268, 3831-3839.
[Sommer 1999] Sommer, U.; Traving, C.; Schauer, R. The sialate pyruvate-lyase from pig kidney: purification, properties and genetic relationship (1999), Glycoconj. J., 16, 425-435.
[Barbosa 2000] Barbosa, J.A.R.G.; Smith, B.J.; DeGori, R.; Ooi, H.C.; Marcuccio, S.M.; Campi, E.M.; Jackson, W.R.; Brossmer, R.; Sommer, M.; Lawrence, M.C. Active Site Modulation in the N-Acetylneuraminate Lyase Sub-family as Revealed by the Structure of the Inhibitor-complexed Haemophilus influenzae Enzyme (2000), J. Mol. Biol., 303, 405-421.
[Smith 1999] Smith, B.J.; Lawrence, M.C.; Barbosa, J.A. Substrate-assisted catalysis in sialic acid aldolase (1999), J. Org. Chem., 64, 945-949.
[Joerger 2003] Joerger, A.C.; Mayer, S.; Fersht, A.R. Mimicking natural evolution in vitro: an N-acetylneuraminate lyase mutant with an increased dihydrodipicolinate synthase activity (2003), Proc. Natl. Acad. Sci. USA, 100, 5694-5699.
[Mahmoudian 1997b] Mahmoudian, M.; Noble, D.; Drake, C.S.; Middleton, R.F.; Montgomery, D.S.; Piercey, J.E.; Ramlakhan, D.; Todd, M.; Dawson, M.J. An efficient process for production of N-acetylneuraminic acid using N-acetylneuramic acid aldolase (1997), Enzyme Microb. Technol., 45, 393-400.
[Lee 2004] Lee, J.O.; Yi, J.K.; Lee, S.G.; Takahashi, S.; Kim, B.G. Production of N-acetylneuraminic acid from N-acetylglucosamine and pyruvate using recombinant human renin binding protein and sialic acid aldolase in one pot (2004), Enzyme Microb. Technol., 35, 121-125.
[Woodhall 2005] Woodhall, T.; Wiliams, G.; Berry, A.; Nelson, A. Creation of a tailored aldolase for the parallel synthesis of sialic acid mimetics (2005), Angew. Chem., 44, 2109-2112.
[Wu 2005] Wu, M.; Gu, S.; Xu, J.; Zou, X.; Zheng, H.; Jin, Z.; Xie, Y.; Ji, C.; Mao, Y. A novel splice variant of human gene NPL, mainly expressed in human liver, kidney and peripheral blood leukocyte (2005), DNA Seq., 16, 137-142.
[Hsu 2005] Hsu, C.C.; Hong, Z.; Wada, M.; Franke, D.; Wong, C.H. Directed evolution of D-sialic acid aldolase to L-3-deoxy-manno-2-octulosonic acid (L-KDO) aldolase (2005), Proc. Natl. Acad. Sci. USA, 102, 9122-9126.
[Williams 2005] Williams, G.J.; Woodhall, T.; Nelson, A.; Berry, A. Structure-guided saturation mutagenesis of N-acetylneuraminic acid lyase for the synthesis of sialic acid mimetics (2005), Protein Eng. Des. Sel., 18, 239-246.
[Lins 2004] Lins, R.J.; Flitsch, S.L.; Turner, N.J.; Irving, E.; Brown, S.A. Generation of a dynamic combinatorial library using sialic acid aldolase and in situ screening against wheat germ agglutinin (2004), Tetrahedron, 60, 771-780.
[Lee 2007] Lee, Y.C.; Chien, H.C.; Hsu, W.H. Production of N-acetyl-D-neuraminic acid by recombinant whole cells expressing Anabaena sp. CH1 N-acetyl-D-glucosamine 2-epimerase and Escherichia coli N-acetyl-D-neuraminic acid lyase (2007), J. Biotechnol., 129, 453-460.
[Huang 2007] Huang, S.; Yu, H.; Chen, X. Disaccharides as sialic acid aldolase substrates: Synthesis of disaccharides containing a sialic acid at the reducing end (2007), Angew. Chem. Int. Ed. Engl., 46, 2249-2253.
[Wang 2006] Wang, T.; Lee, W. Production of 2-keto-3-deoxy-D-glycero-D-galacto-nonopyranulosonic acid (KDN) using fusion protein of N-acetyl-D-neuraminic acid aldolase (2006), Biochem. Eng. J., 29, 75-80.
[Yu 2006] Yu, H.; Chen, X. Aldolase-catalyzed synthesis of beta-D-Galp-(1-->9)-D-KDN: a novel acceptor for sialyltransferases (2006), Org. Lett., 8, 2393-2396.
[Paccalet 2007] Paccalet, T.; Bardor, M.; Rihouey, C.; Delmas, F.; Chevalier, C.; DAoust, M.A.; Faye, L.; Vezina, L.; Gomord, V.; Lerouge, P. Engineering of a sialic acid synthesis pathway in transgenic plants by expression of bacterial Neu5Ac-synthesizing enzymes (2007), Plant Biotechnol. J., 5, 16-25.
[Li 2008] Li, Y.; Yu, H.; Cao, H.; Lau, K.; Muthana, S.; Tiwari, V.K.; Son, B.; Chen, X. Pasteurella multocida sialic acid aldolase: a promising biocatalyst (2008), Appl. Microbiol. Biotechnol., 79, 963-970.
[Chu 2009] Chu, H.Y.; Zheng, Q.C.; Zhao, Y.S.; Zhang, H.X. Homology modeling and molecular dynamics study on N-acetylneuraminate lyase (2009), J. Mol. Model., 15, 323-328.
[Campeotto 2009] Campeotto, I.; Carr, S.B.; Trinh, C.H.; Nelson, A.S.; Berry, A.; Phillips, S.E.; Pearson, A.R. Structure of an Escherichia coli N-acetyl-D-neuraminic acid lyase mutant, E192N, in complex with pyruvate at 1.45 A resolution (2009), Acta Crystallogr. Sect. F, 65, 1088-1090.
[Hu 2010] Hu, S.; Chen, J.; Yang, Z.; Shao, L.; Bai, H.; Luo, J.; Jiang, W.; Yang, Y. Coupled bioconversion for preparation of N-acetyl-D-neuraminic acid using immobilized N-acetyl-D-glucosamine-2-epimerase and N-acetyl-D-neuraminic acid lyase (2010), Appl. Microbiol. Biotechnol., 85, 1383-1391.
[Zhang 2010] Zhang, Y.; Tao, F.; Du, M.; Ma, C.; Qiu, J.; Gu, L.; He, X.; Xu, P. An efficient method for N-acetyl-D-neuraminic acid production using coupled bacterial cells with a safe temperature-induced system (2010), Appl. Microbiol. Biotechnol., 86, 481-489.
[Devenish 2009] Devenish, S.R.; Gerrard, J.A. The quaternary structure of Escherichia coli N-acetylneuraminate lyase is essential for functional expression (2009), Biochem. Biophys. Res. Commun., 388, 107-111.
[Sanchez-Carron 2011] Sanchez-Carron, G.; Garcia-Garcia, M.I.; Lopez-Rodriguez, A.B.; Jimenez-Garcia, S.; Sola-Carvajal, A.; Garcia-Carmona, F.; Sanchez-Ferrer, A. Molecular characterization of a novel N-acetylneuraminate lyase from Lactobacillus plantarum WCFS1 (2011), Appl. Environ. Microbiol., 77, 2471-2478.
[Gao 2011] Gao, C.; Xu, X.; Zhang, X.; Che, B.; Ma, C.; Qiu, J.; Tao, F.; Xu, P. Chemoenzymatic synthesis of N-acetyl-D-neuraminic acid from N-acetyl-D-glucosamine using the spore surface displayed N-acetyl-D-neuraminic acid aldolase (2011), Appl. Environ. Microbiol., 77, 7080-7083.
[Garcia-Garcia 2011] Garcia-Garcia, M.I.; Sola-Carvajal, A.; Sanchez-Carron, G.; Garcia-Carmona, F.; Sanchez-Ferrer, A. New stabilized FastPrep-CLEAs for sialic acid synthesis (2011), Biores. Technol., 102, 6186-6191.
[Campeotto 2010] Campeotto, I.; Bolt, A.H.; Harman, T.A.; Dennis, C.; Trinh, C.H.; Phillips, S.E.; Nelson, A.; Pearson, A.R.; Berry, A. Structural insights into substrate specificity in variants of N-acetylneuraminic acid lyase produced by directed evolution (2010), J. Mol. Biol., 404, 56-69.
[Daniels 2014] Daniels, A.D.; Campeotto, I.; van der Kamp, M.W.; Bolt, A.H.; Trinh, C.H.; Phillips, S.E.; Pearson, A.R.; Nelson, A.; Mulholland, A.J.; Berry, A. Reaction mechanism of N-acetylneuraminic acid lyase revealed by a combination of crystallography, QM/MM simulation, and mutagenesis (2014), ACS Chem. Biol., 9, 1025-1032.
[North 2013] North, R.A.; Kessans, S.A.; Atkinson, S.C.; Suzuki, H.; Watson, A.J.; Burgess, B.R.; Angley, L.M.; Hudson, A.O.; Varsani, A.; Griffin, M.D.; Fairbanks, A.J.; Dobson, R.C. Cloning, expression, purification, crystallization and preliminary X-ray diffraction studies of N-acetylneuraminate lyase from methicillin-resistant Staphylococcus aureus (2013), Acta Crystallogr. Sect. F, 69, 306-312.
[Huynh 2013] Huynh, N.; Aye, A.; Li, Y.; Yu, H.; Cao, H.; Tiwari, V.K.; Shin, D.W.; Chen, X.; Fisher, A.J. Structural basis for substrate specificity and mechanism of N-acetyl-D-neuraminic acid lyase from Pasteurella multocida (2013), Biochemistry, 52, 8570-8579.
[Sun 2013] Sun, W.; Ji, W.; Li, N.; Tong, P.; Cheng, J.; He, Y.; Chen, Y.; Chen, X.; Wu, J.; Ouyang, P.; Xie, J.; Ying, H. Construction and expression of a polycistronic plasmid encoding N-acetylglucosamine 2-epimerase and N-acetylneuraminic acid lyase simultaneously for production of N-acetylneuraminic acid (2013), Biores. Technol., 130, 23-29.
[Timms 2013] Timms, N.; Windle, C.L.; Polyakova, A.; Ault, J.R.; Trinh, C.H.; Pearson, A.R.; Nelson, A.; Berry, A. Structural insights into the recovery of aldolase activity in N-acetylneuraminic acid lyase by replacement of the catalytically active lysine with gamma-thialysine by using a chemical mutagenesis strategy (2013), ChemBioChem, 14, 474-481.
[Zhou 2013] Zhou, C.; Chen, X.; Feng, J.; Xiao, D.; Wu, Q.; Zhu, D. Molecular cloning and characterization of a N-acetylneuraminate lyase gene from Staphylococcus hominis (2013), Chin. J. Biotechnol., 29, 480-489.
[Garcia Garcia 2012] Garcia Garcia, M.I.; Sola Carvajal, A.; Garcia Carmona, F.; Sanchez Ferrer, A. Characterization of a novel N-acetylneuraminate lyase from Staphylococcus carnosus TM300 and its application to N-acetylneuraminic acid production (2012), J. Agric. Food Chem., 60, 7450-7456.
[Xiao 2013] Xiao, S.; Li, R.; Diao, H.; Zhao, F.; Ye, X. Progesterone receptor-mediated regulation of N-acetylneuraminate pyruvate lyase (NPL) in mouse uterine luminal epithelium and nonessential role of NPL in uterine function (2013), PLoS ONE, 8, e65607.
[North 2016] North, R.A.; Watson, A.J.; Pearce, F.G.; Muscroft-Taylor, A.C.; Friemann, R.; Fairbanks, A.J.; Dobson, R.C. Structure and inhibition of N-acetylneuraminate lyase from methicillin-resistant Staphylococcus aureus (2016), FEBS Lett., 590, 4414-4428 .
[Wang 2017] Wang, Z.; Zhuang, W.; Cheng, J.; Sun, W.; Wu, J.; Chen, Y.; Ying, H. In vivo multienzyme complex coconstruction of N-acetylneuraminic acid lyase and N-acetylglucosamine-2-epimerase for biosynthesis of N-acetylneuraminic acid (2017), J. Agric. Food Chem., 65, 7467-7475 .
[Wang 2018] Wang, S.L.; Li, Y.L.; Han, Z.; Chen, X.; Chen, Q.J.; Wang, Y.; He, L.S.; Mar. Drugs 16, E80 (2018) Molecular characterization of a novel N-acetylneuraminate lyase from a deep-sea symbiotic Mycoplasma
[Garcia-Garcia 2014] Garcia-Garcia, M.I.; Gil-Ortiz, F.; Garcia-Carmona, F.; Sanchez-Ferrer, A. First functional and mutational analysis of group 3 N-acetylneuraminate lyases from Lactobacillus antri and Lactobacillus sakei 23K (2014), PLoS ONE, 9, e96976 .
[Ji 2015] Ji, W.; Sun, W.; Feng, J.; Song, T.; Zhang, D.; Ouyang, P.; Gu, Z.; Xie, J. Characterization of a novel N-acetylneuraminic acid lyase favoring industrial N-acetylneuraminic acid synthesis (2015), Sci. Rep., 5, 9341 .